One subsystem of Islam2010_Dehalococcoides_Metabolism (BioModels MODEL1011080003), a genome-scale metabolic model of Dehalococcoides: 98 reactions and 78 genes.

- Chorismate + L Glutamine -> 4 amino 4 deoxychorismate + L Glutamate in the cytosol. 4 amino 4 deoxychorismate synthase (EC 2.6.1.85), encoded by 373.
- 4 amino 4 deoxychorismate -> 4 Aminobenzoate + H + Pyruvate in the cytosol. 4 aminobenzoate synthase (EC 4.1.3.38), encoded by 373.
- 2 Amino 4 hydroxy 6 hydroxymethyl 7 8 dihydropteridine + 4 Aminobenzoate -> Dihydropteroate + H2O in the cytosol. dihydropteroate synthase (EC 2.5.1.15), encoded by 401.
- ATP + Dihydropteroate + L Glutamate -> ADP + 7 8 Dihydrofolate + H + Phosphate in the cytosol. dihydrofolate synthase (EC 6.3.2.12), encoded by 7.
- 7 8 Dihydrofolate + NADP+ <-> Folate + Nicotinamide adenine dinucleotide phosphate reduced in the cytosol. dihydrofolate reductase (EC 1.5.1.3), encoded by 214.
- Folate + H + 2 Nicotinamide adenine dinucleotide phosphate reduced <-> 2 NADP+ + 5 6 7 8 Tetrahydrofolate in the cytosol. dihydrofolate reductase (EC 1.5.1.3), encoded by 214.
- 7 8 Dihydrofolate + H + Nicotinamide adenine dinucleotide phosphate reduced <-> NADP+ + 5 6 7 8 Tetrahydrofolate in the cytosol. dihydrofolate reductase (EC 1.5.1.3), encoded by 214.
- 2 Amino 4 hydroxy 6 hydroxymethyl 7 8 dihydropteridine diphosphate + 4 Aminobenzoate -> Dihydropteroate + Diphosphate in the cytosol. dihydropteroate synthase (EC 2.5.1.15), encoded by 401.
- Glyceraldehyde 3 phosphate + H + Pyruvate -> CO2 + 1 deoxy D xylulose 5 phosphate in the cytosol. 1 deoxy D xylulose 5 phosphate synthase (EC 2.2.1.7), encoded by 195.
- 1 deoxy D xylulose 5 phosphate + H + Nicotinamide adenine dinucleotide phosphate reduced <-> 2 C methyl D erythritol 4 phosphate + NADP+ in the cytosol. 1 deoxy D xylulose 5 phosphate reductoisomerase, encoded by 58.
- 2 C methyl D erythritol 4 phosphate + CTP + H -> 4 cytidine 5 diphospho 2 C methyl D erythritol + Diphosphate in the cytosol. 2 C methyl D erythritol 4 phosphate cytidylyltransferase (EC 2.7.7.60), encoded by 16.
- 4 cytidine 5 diphospho 2 C methyl D erythritol + ATP -> 2 phospho 4 cytidine 5 diphospho 2 C methyl D erythritol + ADP + H in the cytosol. 4 cytidine 5 diphospho 2 C methyl D erythritol kinase (EC 2.7.1.148), encoded by 74.
- 2 phospho 4 cytidine 5 diphospho 2 C methyl D erythritol -> 2 C methyl D erythritol 2 4 cyclodiphosphate + CMP in the cytosol. 2 C methyl D erythritol 2 4 cyclodiphosphate synthase (EC 4.6.1.12), encoded by 17.
- 2 C methyl D erythritol 2 4 cyclodiphosphate + Nicotinamide adenine dinucleotide reduced -> 1 hydroxy 2 methyl 2 E butenyl 4 diphosphate + H2O + NAD+ in the cytosol. 2C methyl D erythritol 2 4 cyclodiphosphate dehydratase, encoded by 57.
- H + 1 hydroxy 2 methyl 2 E butenyl 4 diphosphate + Nicotinamide adenine dinucleotide reduced -> Dimethylallyl diphosphate + H2O + NAD+ in the cytosol. 1 hydroxy 2 methyl 2 E butenyl 4 diphosphate reductase dmpp (EC 1.17.1.2), encoded by 353.
- H + 1 hydroxy 2 methyl 2 E butenyl 4 diphosphate + Nicotinamide adenine dinucleotide reduced -> H2O + Isopentenyl diphosphate + NAD+ in the cytosol. 1 hydroxy 2 methyl 2 E butenyl 4 diphosphate reductase ipdp (EC 1.17.1.2), encoded by 353.
- all trans Decaprenyl diphosphate + Isopentenyl diphosphate -> Diphosphate + Undecaprenyl diphosphate in the cytosol. undecaprenyl diphosphate synthase (EC 2.5.1.31), encoded by 60.
- 1 deoxy D xylulose 5 phosphate + NAD+ + O Phospho 4 hydroxy L threonine -> CO2 + H + 2 H2O + Nicotinamide adenine dinucleotide reduced + Pyridoxine 5 phosphate + Phosphate in the cytosol. Pyridoxine 5 phosphate synthase, encoded by 64.
- O2 + Pyridoxine 5 phosphate <-> H + Hydrogen peroxide + Pyridoxal 5 phosphate in the cytosol. pyridoxine 5 phosphate oxidase (EC 1.4.3.5), encoded by 418.
- D Alanine + Pyridoxal 5 phosphate -> Pyridoxamine 5 phosphate + Pyruvate in the cytosol. D alanine transaminase, encoded by 87.
- H2O + O2 + Pyridoxamine 5 phosphate -> Hydrogen peroxide + Ammonium + Pyridoxal 5 phosphate in the cytosol. pyridoxamine phosphate oxidase (EC 1.4.3.5), encoded by 418.
- L Alanine + Pyridoxal 5 phosphate -> Pyridoxamine 5 phosphate + Pyruvate in the cytosol. alanine transaminase, encoded by 87.
- ATP + L Cysteine + 1 deoxy D xylulose 5 phosphate + L Tyrosine -> 4 Hydroxy benzyl alcohol + 4 Methyl 5 2 phosphoethyl thiazole + L Alanine + AMP + CO2 + H + H2O + Diphosphate in the cytosol. thiazole phosphate synthesis, encoded by 417.
- 2 Methyl 4 amino 5 hydroxymethylpyrimidine diphosphate + 4 Methyl 5 2 phosphoethyl thiazole + H -> Diphosphate + Thiamin monophosphate in the cytosol. thiamine phosphate diphosphorylase (EC 2.5.1.3), encoded by 203.
- ATP + Thiamin monophosphate <-> ADP + Thiamine diphosphate in the cytosol. thiamine phosphate kinase (EC 2.7.4.16), encoded by 69.
- 5 amino 1 5 phospho D ribosyl imidazole + H2O -> 4 Amino 5 hydroxymethyl 2 methylpyrimidine + Glycolaldehyde + 0.5 O2 + Phosphate in the cytosol. 4 amino 5 hydroxymethyl 2 methylpyrimidine synthetase, encoded by 201.
- 4 Amino 5 hydroxymethyl 2 methylpyrimidine + ATP -> 4 Amino 2 methyl 5 phosphomethylpyrimidine + ADP + H in the cytosol. hydroxymethylpyrimidine kinase ATP (EC 2.7.1.49), encoded by 203.
- 4 Amino 2 methyl 5 phosphomethylpyrimidine + ATP -> 2 Methyl 4 amino 5 hydroxymethylpyrimidine diphosphate + ADP in the cytosol. phosphomethylpyrimidine kinase (EC 2.7.4.7), encoded by 421.
- 4 Amino 5 hydroxymethyl 2 methylpyrimidine + CTP -> 4 Amino 2 methyl 5 phosphomethylpyrimidine + CDP + H in the cytosol. hydroxymethylpyrimidine kinase CTP (EC 2.7.1.49), encoded by 203.
- 4 Amino 5 hydroxymethyl 2 methylpyrimidine + UTP -> 4 Amino 2 methyl 5 phosphomethylpyrimidine + H + UDP in the cytosol. hydroxymethylpyrimidine kinase UTP (EC 2.7.1.49), encoded by 203.
- 4 Amino 5 hydroxymethyl 2 methylpyrimidine + GTP -> 4 Amino 2 methyl 5 phosphomethylpyrimidine + GDP + H in the cytosol. hydroxymethylpyrimidine kinase GTP (EC 2.7.1.49), encoded by 203.
- CoA + Glycolaldehyde -> Acetyl CoA + H2O in the cytosol. Lumped reaction for degradation of glycoaldehyde, no gene assigned.
- 8 Amino 7 oxononanoate + S Adenosyl L methionine <-> S Adenosyl 4 methylthio 2 oxobutanoate + 7 8 Diaminononanoate in the cytosol. adenosylmethionine 8 amino 7 oxononanoate transaminase (EC 2.6.1.62), encoded by 333.
- 5 amino 1 5 phospho D ribosyl imidazole + H2O -> 4 Amino 2 methyl 5 phosphomethylpyrimidine + 2 Formate + 4 H in the cytosol. 4 amino 2 methyl 5 phosphomethylpyrimidine synthetase, encoded by 201.
- L Aspartate + H -> beta Alanine + CO2 in the cytosol. aspartate 1 decarboxylase (EC 4.1.1.11), encoded by 210.
- beta Alanine + ATP + R Pantoate -> AMP + H + R Pantothenate + Diphosphate in the cytosol. pantothenate synthase (EC 6.3.2.1), encoded by 212.
- ATP + R Pantothenate -> D 4 Phosphopantothenate + ADP + H in the cytosol. pantothenate kinase (EC 2.7.1.33), encoded by 83.
- D 4 Phosphopantothenate + CTP + L Cysteine -> N R 4 Phosphopantothenoyl L cysteine + CDP + H + Phosphate in the cytosol. phosphopantothenate cysteine ligase (EC 6.3.2.5), encoded by 84.
- N R 4 Phosphopantothenoyl L cysteine + H -> CO2 + Pantetheine 4 phosphate in the cytosol. phosphopantothenoylcysteine decarboxylase (EC 4.1.1.36), encoded by 84.
- ATP + H + Pantetheine 4 phosphate <-> Dephospho CoA + Diphosphate in the cytosol. pantetheine phosphate adenylyltransferase (EC 2.7.7.3), encoded by 43.
- ATP + Dephospho CoA -> ADP + CoA + H in the cytosol. dephospho CoA kinase (EC 2.7.1.24), encoded by 345.
- L Aspartate + NAD+ -> 2 H + Iminoaspartate + Nicotinamide adenine dinucleotide reduced in the cytosol. L aspartate oxidase (EC 1.4.3.16, 1.4.3.2), encoded by 420.
- Dihydroxyacetone phosphate + Iminoaspartate -> 2 H2O + Phosphate + Quinolinate in the cytosol. quinolinate synthase (EC 2.5.1.72), encoded by 399.
- 2 H + 5 Phospho alpha D ribose 1 diphosphate + Quinolinate -> CO2 + Nicotinate D ribonucleotide + Diphosphate in the cytosol. nicotinate nucleotide diphosphorylase carboxylating (EC 2.4.2.19), encoded by 360.
- ATP + H + Nicotinate D ribonucleotide <-> Deamino NAD + Diphosphate in the cytosol. nicotinate nucleotide adenylyltransferase (EC 2.7.7.18), encoded by 1.
- ATP + Deamino NAD + Ammonium -> AMP + H + NAD+ + Diphosphate in the cytosol. NAD synthase nh4 (EC 6.3.1.5), encoded by 302.
- ATP + Deamino NAD + L Glutamine + H2O -> AMP + L Glutamate + H + NAD+ + Diphosphate in the cytosol. NAD synthase glutamine hydrolyzing (EC 6.3.5.1), encoded by 289.
- 5 6 Dimethylbenzimidazole + Nicotinate D ribonucleotide -> N1 5 Phospho alpha D ribosyl 5 6 dimethylbenzimidazole + H + Nicotinate in the cytosol. nicotinate nucleotide dimethylbenzimidazole phosphoribosyltransferase (EC 2.4.2.21), encoded by 166.
- L Aspartate + Ubiquinone 8 -> H + Iminoaspartate + Ubiquinol 8 in the cytosol. L aspartate oxidase, encoded by 420.
- L Aspartate + Menaquinone 8 -> H + Iminoaspartate + Menaquinol 8 in the cytosol. L aspartate oxidase, encoded by 420.
- L Aspartate + Fumarate -> H + Iminoaspartate + Succinate in the cytosol. L aspartate oxidase (EC 1.5.99), encoded by 420.
- L Aspartate + O2 -> H + Hydrogen peroxide + Iminoaspartate in the cytosol. L aspartate oxidase (EC 1.4.3.16), encoded by 420.
- Dethiobiotin + 2 Sulfur S -> Biotin + H + Hydrogen sulfide in the cytosol. Biotin synthase (EC 2.8.1.6), encoded by 306.
- ATP + Biotin + H -> Biotinyl 5 AMP + Diphosphate in the cytosol. biotin acetyl CoA carboxylase ligase (EC 6.3.4.15), encoded by 235.
- ATP + Cobinamide + H2O <-> Adenosyl cobinamide + Phosphate + Diphosphate in the cytosol. Cobinamide adenyltransferase (EC 2.5.1.17), encoded by 429 or 326 or 301.
- Adenosyl cobinamide + ATP -> Adenosyl cobinamide phosphate + ADP + H in the cytosol. Adenosyl cobinamide kinase, encoded by 169.
- Adenosyl cobinamide phosphate + GTP + H -> Adenosine GDP cobinamide + Diphosphate in the cytosol. Adenosyl cobainamide GTP transferase (EC 2.7.7.62), encoded by 169.
- Adenosine GDP cobinamide + N1 alpha D ribosyl 5 6 dimethylbenzimidazole -> Cobamide coenzyme + GMP + H in the cytosol. cobalamin 5 phosphate synthase, encoded by 167.
- Adenosine GDP cobinamide + N1 alpha D ribosyl 5 6 dimethylbenzimidazole <-> Adenosylcobalamin + GMP + H in the cytosol. cobalamin 5 phosphate synthase, encoded by 167.
- ATP + Cob I alamin + H <-> Adenosylcobalamin + Inorganic triphosphate in the cytosol. cob I alamin adenosyltransferase (EC 2.5.1.17), encoded by 429 or 326 or 301.
- S Adenosyl L methionine + cobalt precorrin 3 + H -> S Adenosyl L homocysteine + cobalt precorrin 4 in the cytosol. precorrin 3B C17 methyltransferase (EC 2.1.1.131), encoded by 260.
- 2 S Adenosyl L methionine + Cobalt dihydro precorrin 6 -> 2 S Adenosyl L homocysteine + CO2 + Cobalt precorrin 8 + H in the cytosol. precorrin 6Y C5 15 methyltransferase decarboxylating (EC 2.1.1.132), encoded by 416.
- 2 S Adenosyl L methionine + Coproporphyrinogen III + 4 ferredoxin oxidized 24Fe 4S + 2 Nicotinamide adenine dinucleotide phosphate reduced -> 2 CO2 + 2 5 Deoxyadenosine + 4 ferredoxin reduced 24Fe 4S + 2 H + 2 L Methionine + 2 NADP+ + Protoporphyrinogen IX in the cytosol. Oxygen Independent coproporphyrinogen III oxidase, encoded by 236.
- ATP + Cob I yrinate a c diamide + H -> Adenosyl cobyrinate diamide + Inorganic triphosphate in the cytosol. cob I yrinic acid a c diamide adenosyltransferase (EC 2.5.1.17), encoded by 429 or 326 or 301.
- Adenosyl cobyrinate diamide + 4 ATP + 4 L Glutamine + 4 H2O -> adenosyl cobyric acid + 4 ADP + 4 L Glutamate + 4 H + 4 Phosphate in the cytosol. adenosylcobyric acid synthase, encoded by 260.
- 1 Aminopropan 2 ol + adenosyl cobyric acid -> Adenosyl cobinamide + H2O in the cytosol. adenosylcobinamide phosphate synthase, encoded by 164 or (430 or 300).
- D 1 Aminopropan 2 ol O phosphate + adenosyl cobyric acid + ATP -> Adenosyl cobinamide phosphate + ADP + H + Phosphate in the cytosol. adenosylcobinamide phosphate synthase (EC 6.3.1.10), encoded by (430 or 300) or 164.
- 4 ATP + 2 Cobyrinate + 4 L Glutamine + 2 H2O -> 4 ADP + 2 Cob II yrinate a c diamide + 4 L Glutamate + 2 H + 2 Diphosphate in the cytosol. Cob II yrinate a c diamide synthase glutamine hydrolysing, encoded by 29.
- D Ribulose 5 phosphate -> 3 4 dihydroxy 2 butanone 4 phosphate + Formate + H in the cytosol. 3 4 Dihydroxy 2 butanone 4 phosphate (EC 4.1.99.12), encoded by 308.
- 4 1 D Ribitylamino 5 aminouracil + 3 4 dihydroxy 2 butanone 4 phosphate -> 6 7 Dimethyl 8 1 D ribityl lumazine + 2 H2O + Phosphate in the cytosol. riboflavin synthase (EC 2.5.1.9), encoded by 307 and 309.
- 2 6 7 Dimethyl 8 1 D ribityl lumazine -> 4 1 D Ribitylamino 5 aminouracil + Riboflavin in the cytosol. riboflavin synthase (EC 2.5.1.9), encoded by 307 and 309.
- Riboflavin -> 5 6 Dimethylbenzimidazole in the cytosol. nicotinate nucleotide dimethylbenzimidazole phosphoribosyltransferase, encoded by 166.
- ATP + Riboflavin -> ADP + flavin mononucleotide + H in the cytosol. riboflavin kinase (EC 2.7.1.26), encoded by 148.
- ATP + flavin mononucleotide + H -> FAD + Diphosphate in the cytosol. FMN adenylyltransferase (EC 2.7.7.2), encoded by 148.
- 1 4 Dihydroxy 2 naphthoate + NAD+ + all trans Octaprenyl diphosphate -> 2 Demethylmenaquinone 8 + CO2 + Nicotinamide adenine dinucleotide reduced + Diphosphate in the cytosol. 1 4 dihydroxy 2 naphthoate octaprenyltransferase, encoded by 73.
- 2 Octaprenyl 3 methyl 5 hydroxy 6 methoxy 1 4 benzoquinol + S Adenosyl L methionine -> S Adenosyl L homocysteine + H + Ubiquinol 8 in the cytosol. 3 Dimethylubiquinonol 3 methyltransferase (EC 2.1.1.64), encoded by 371.
- GTP + H2O -> 2 Amino 4 hydroxy 6 erythro 1 2 3 trihydroxypropyl dihydropteridine triphosphate + Formate + H in the cytosol. GTP cyclohydrolase I (EC 3.5.4.16), encoded by 319.
- 2 Amino 4 hydroxy 6 erythro 1 2 3 trihydroxypropyl dihydropteridine triphosphate + H2O -> Dihydroneopterin monophosphate + H + Diphosphate in the cytosol. Dihydroneopterin triphosphate pyrophosphatase (EC 3.6.1.67), encoded by 125 or 336 or 312.
- Dihydroneopterin monophosphate + H2O -> 2 Amino 4 hydroxy 6 D erythro 1 2 3 trihydroxypropyl 7 8 dihydropteridine + Phosphate in the cytosol. Dihydroneopterin monophosphate dephosphorylase (EC 3.6.1, 3.6.1.-), encoded by 125 or 336 or 312.
- 2 Amino 4 hydroxy 6 D erythro 1 2 3 trihydroxypropyl 7 8 dihydropteridine -> 2 Amino 4 hydroxy 6 hydroxymethyl 7 8 dihydropteridine + Glycolaldehyde in the cytosol. dihydroneopterin aldolase (EC 4.1.2.25), encoded by 402 or 401.
- 2 Amino 4 hydroxy 6 hydroxymethyl 7 8 dihydropteridine + ATP -> 2 Amino 4 hydroxy 6 hydroxymethyl 7 8 dihydropteridine diphosphate + AMP + H in the cytosol. 2 amino 4 hydroxy 6 hydroxymethyldihydropteridine diphosphokinase (EC 2.7.6.3), encoded by 402.
- 2 Amino 4 hydroxy 6 erythro 1 2 3 trihydroxypropyl dihydropteridine triphosphate -> 6 Pyruvoyl 5 6 7 8 tetrahydropterin + Inorganic triphosphate in the cytosol. 6 pyruvoyltetrahydropterin synthase (EC 4.2.3.12), encoded by 403.
- GTP + 3 H2O -> 2 5 Diamino 6 hydroxy 4 5 phosphoribosylamino pyrimidine + Formate + 2 H + Diphosphate in the cytosol. GTP cyclohydrolase II (EC 3.5.4.25), encoded by 308.
- 2 5 Diamino 6 hydroxy 4 5 phosphoribosylamino pyrimidine + H + H2O -> 5 Amino 6 5 phosphoribosylamino uracil + Ammonium in the cytosol. diaminohydroxyphosphoribosylaminopyrimidine deaminase (EC 3.5.4.26), encoded by 310.
- 5 Amino 6 5 phosphoribosylamino uracil + H + Nicotinamide adenine dinucleotide phosphate reduced -> 5 Amino 6 5 phosphoribitylamino uracil + NADP+ in the cytosol. 5 amino 6 5 phosphoribosylamino uracil reductase (EC 1.1.1.193), encoded by 310.
- 5 Amino 6 5 phosphoribitylamino uracil + H2O -> 4 1 D Ribitylamino 5 aminouracil + Phosphate in the cytosol. pyrimidine phosphatase (EC 3.1.3.-, 3.1.3.104), encoded by 361.
- GTP + H + D Mannose 1 phosphate -> GDP D mannose + Diphosphate in the cytosol. mannose 1 phosphate guanylyltransferase (EC 2.7.7.13), encoded by 322 or 481.
- 3 Methyl 2 oxobutanoate + H2O + 5 10 Methylenetetrahydrofolate -> 2 Dehydropantoate + 5 6 7 8 Tetrahydrofolate in the cytosol. 3 methyl 2 oxobutanoate hydroxymethyltransferase (EC 2.1.2.11), encoded by 211.
- 2 Dehydropantoate + H + Nicotinamide adenine dinucleotide phosphate reduced -> NADP+ + R Pantoate in the cytosol. 2 dehydropantoate 2 reductase (EC 1.1.1.169), encoded by 221 or 102.
- 5 10 Methylenetetrahydrofolate + NADP+ <-> 5 10 Methenyltetrahydrofolate + Nicotinamide adenine dinucleotide phosphate reduced in the cytosol. methylenetetrahydrofolate dehydrogenase NADP (EC 1.5.1.5), encoded by 173 or 175.
- H2O + 5 10 Methenyltetrahydrofolate <-> 10 Formyltetrahydrofolate + H in the cytosol. methenyltetrahydrofolate cyclohydrolase (EC 3.5.4.9), encoded by 173 or 175.
- ATP + NAD+ -> ADP + H + NADP+ in the cytosol. NAD kinase (EC 2.7.1.23), encoded by 101.
- ATP + H + NMN <-> NAD+ + Diphosphate in the cytosol. nicotinamide nucleotide adenylyltransferase (EC 2.7.7.1), encoded by 1.
- 2 Octaprenyl 6 hydroxyphenol + S Adenosyl L methionine -> 2 Octaprenyl 6 methoxyphenol + S Adenosyl L homocysteine + H in the cytosol. R04988 (EC 2.1.1.222), encoded by 371.
- 2 Octaprenyl 6 methoxy 1 4 benzoquinol + S Adenosyl L methionine -> 2 Octaprenyl3 methyl 6 methoxy 1 4 benzoquinol + S Adenosyl L homocysteine + H in the cytosol. 2 Octaprenyl 6 methoxy benzoquinol methylase (EC 2.1.1.201), encoded by 70 or 71 or 12 or 400.
- L Ornithine -> Ammonium + L Proline in the cytosol. ornithine cyclodeaminase (EC 4.3.1.12), encoded by 414.
- ATP + CoA + Phenylacetate -> AMP + Phenylacetyl CoA + Diphosphate in the cytosol. phenylacetate CoA ligase (EC 6.2.1.30), encoded by 262 or 285.
- H2O + Pantetheine -> Cysteamine + R Pantothenate in the cytosol. Hydrolase Class RXN R02973 (EC 3.5.1.92), encoded by 127.

Genes: 169, 373, 164, 430, 300, 260, 201, 87, 333, 310, 210, 420, 235, 306, 429, 326, 301, 74, 167, 416, 236, 29, 308, 214, 7, 73, 402, 401, 353, 371, 125, 336, 312, 345, 221, 102, 58, 195, 148, 319, 203, 322, 481, 57, 17, 16, 211, 173, 175, 101, 302, 289, 1, 166, 360, 70, 71, 12, 400, 414, 262, 285, 212, 418, 64, 361, 421, 127, 83, 84, 403, 43, 399, 307, 309, 417, 69, 60

Subsystem: Cofactor and Prostehtic Group Biosynthesis